MNXR206659: reaction in the MetaNetX namespace

Reaction: 3-oxo-(9Z-octadecenoyl)-CoA (MNXM1101997) + H(+) (MNXM1) + NADPH (MNXM738702) = 3(S)-hydroxy-cis-9-octadecenoyl-CoA (MNXM1560365) + NADP(+) (MNXM5)
Mass and charge balanced.
Compounds:
- 3-oxo-(9Z-octadecenoyl)-CoA (MNXM1101997; chebi:87695), C39H62N7O18P3S, charge -4, SMILES CCCCCCCC/C=C\CCCCCC(=O)CC(=O)SCCNC(=O)CCNC(=O)[C@H](O)C(C)(C)COP(=O)([O-])OP(=O)([O-])OC[C@H]1O[C@@H](N2C=NC3=C2N=CN=C3N)[C@H](O)[C@@H]1OP(=O)([O-])[O-]
- H(+) (MNXM1; mnx:PROTON), H, charge 1, SMILES [H+]
- NADPH (MNXM738702; chebi:57783), C21H26N7O17P3, charge -4, SMILES NC(=O)C1=CN([C@@H]2O[C@H](COP(=O)([O-])OP(=O)([O-])OC[C@H]3O[C@@H](N4C=NC5=C4N=CN=C5N)[C@H](OP(=O)([O-])[O-])[C@@H]3O)[C@@H](O)[C@H]2O)C=CC1
- 3(S)-hydroxy-cis-9-octadecenoyl-CoA (MNXM1560365; vmhM:CE5161), C39H64N7O18P3S, charge -4, SMILES CCCCCCCCC=CCCCCCC(O)CC(=O)SCCN=C([O-])CCN=C([O-])C(O)C(C)(C)COP(=O)(O)OP(=O)(O)OCC1OC(N2C=NC3=C(N)N=CN=C32)C(O)C1OP(=O)([O-])[O-]
- NADP(+) (MNXM5; chebi:58349), C21H25N7O17P3, charge -3, SMILES NC(=O)C1=CC=C[N+]([C@@H]2O[C@H](COP(=O)([O-])OP(=O)([O-])OC[C@H]3O[C@@H](N4C=NC5=C4N=CN=C5N)[C@H](OP(=O)([O-])[O-])[C@@H]3O)[C@@H](O)[C@H]2O)=C1

The same reaction in each source database:
- VMH RE3242C: h + Nicotinamide adenine dinucleotide phosphate - reduced + 3-oxo-cis-9-octadecenoyl-CoA => Nicotinamide adenine dinucleotide phosphate + 3(S)-hydroxy-cis-9-octadecenoyl-CoA
- VMH RE3242R: h + Nicotinamide adenine dinucleotide phosphate - reduced + 3-oxo-cis-9-octadecenoyl-CoA => Nicotinamide adenine dinucleotide phosphate + 3(S)-hydroxy-cis-9-octadecenoyl-CoA
